RHEA:80387: (1S,3bR,4R,5aR,9aR,9bR,11aS)-1-(1-hydroxy-4-oxobutan-2-yl)-3b,6,6,9a,11a-pentamethyl-7-oxo-1H,2H,3bH,4H,5H,5aH,6H,7H,9aH,9bH,10H,11H,11aH-cyclopenta[a]phenanthren-4-yl acetate + 2-oxoglutarate + O2 = azadirone + succinate + CO2 + 2 H2O

Left side:
- (1S,3bR,4R,5aR,9aR,9bR,11aS)-1-(1-hydroxy-4-oxobutan-2-yl)-3b,6,6,9a,11a-pentamethyl-7-oxo-1H,2H,3bH,4H,5H,5aH,6H,7H,9aH,9bH,10H,11H,11aH-cyclopenta[a]phenanthren-4-yl acetate: CHEBI:231473; formula C28H40O5, charge 0; SMILES CC(=O)O[C@@H]1C[C@H]2C(C)(C)C(=O)C=C[C@]2(C)[C@H]2CC[C@]3(C)C(=CC[C@H]3C(CO)CC=O)[C@@]21C
- 2-oxoglutarate [2-oxoglutarate(2−)]: CHEBI:16810; formula C5H4O5, charge -2; SMILES O=C([O-])CCC(=O)C(=O)[O-]
- O2 [dioxygen]: CHEBI:15379; formula O2, charge 0; SMILES O=O
Right side:
- azadirone: CHEBI:76293; formula C28H36O4, charge 0; SMILES CC(=O)O[C@@H]1C[C@H]2C(C)(C)C(=O)C=C[C@]2(C)[C@H]2CC[C@]3(C)C(=CC[C@H]3c3ccoc3)[C@@]21C
- succinate [succinate(2−)]: CHEBI:30031; formula C4H4O4, charge -2; SMILES O=C([O-])CCC(=O)[O-]
- CO2 [carbon dioxide]: CHEBI:16526; formula CO2, charge 0; SMILES O=C=O
- 2 x H2O [water]: CHEBI:15377; formula H2O, charge 0; SMILES O
Reaction SMILES (left to right): [H][C@]12CC[C@]3(C)C(=CC[C@@]3([H])C(CO)CC=O)[C@]1(C)[C@H](OC(C)=O)C[C@@]1([H])C(C)(C)C(=O)C=C[C@]21C.O=C([O-])CCC(=O)C(=O)[O-].O=O>>[H][C@]12CC[C@]3(C)C(=CC[C@@]3([H])C3=COC=C3)[C@]1(C)[C@H](OC(C)=O)C[C@@]1([H])C(C)(C)C(=O)C=C[C@]21C.O=C([O-])CCC(=O)[O-].O=C=O.[H]O[H].[H]O[H]
Status: approved, chemically balanced.

Enzymes curated in Swiss-Prot (1 proteins, 1 organisms):
- Melia azedarach (Chinaberry tree): LFS, Azadirone synthase LFS (P0DXH9; physiological direction left-to-right; experimental; PMID:36701471)

Literature: PMID:36701471
